levorphanol
Type: synthetic organic, approved drug

Targets:
- GluN2C [GRIN2C] (channel blocker; pIC50 6.2; human; PMID 17303642)
- μ receptor [OPRM1] (agonist; pIC50 9.9; human; PMID 12502358)